sep00061 in Staphylococcus epidermidis ATCC 12228
Subsystem of Genome-scale metabolic model of Staphylococcus epidermidis ATCC 12228 (BioModels MODEL2012220002), a genome-scale metabolic model of Staphylococcus epidermidis ATCC 12228. It holds 30 reactions and 19 genes.

1. 3-hydroxyacyl-[acyl-carrier-protein] dehydratase (n-C16:0), EC 2.3.1.-, 2.3.1.85, 2.3.1.86, 4.2.1.59, 4.2.1.61
   R-3-hydroxypalmitoyl-[acyl-carrier protein] → H2O + Trans-Hexadec-2-enoyl-[acyl-carrier protein]  (cytosol)
   Genes: NP_765252.1

2. 3-hydroxyacyl-[acyl-carrier-protein] dehydratase (n-C18:0), EC 2.3.1.-, 4.2.1.-, 4.2.1.61
   (R)-3-Hydroxyoctadecanoyl-[acyl-carrier protein] + H+ → H2O + Trans-octadec-2-enoyl-[acyl-carrier protein]  (cytosol)
   Genes: NP_765252.1

3. 3-oxoacyl-[acyl-carrier-protein] reductase (n-C10:0), EC 1.1.1.100, 2.3.1.-, 2.3.1.85, 2.3.1.86
   3-Oxodecanoyl-[acyl-carrier protein] + H+ + Nicotinamide adenine dinucleotide phosphate - reduced ⇌ (R)-3-Hydroxydecanoyl-[acyl-carrier protein] + Nicotinamide adenine dinucleotide phosphate  (cytosol)
   Genes: NP_763715.1 or NP_763879.1 or NP_764512.1

4. 3-hydroxyacyl-[acyl-carrier-protein] dehydratase (n-C10:0), EC 2.3.1.-, 2.3.1.85, 2.3.1.86, 4.2.1.58, 4.2.1.59, 4.2.1.60, 4.2.1.61
   (R)-3-Hydroxydecanoyl-[acyl-carrier protein] + 2 H+ → H2O + Trans-Dec-2-enoyl-[acyl-carrier protein]  (cytosol)
   Genes: NP_765252.1

5. 3-oxoacyl-[acyl-carrier-protein] reductase (n-C12:0), EC 1.1.1.100, 2.3.1.-, 2.3.1.85, 2.3.1.86
   3-Oxododecanoyl-[acyl-carrier protein] + Nicotinamide adenine dinucleotide phosphate - reduced ⇌ (R)-3-Hydroxydodecanoyl-[acyl-carrier protein] + Nicotinamide adenine dinucleotide phosphate  (cytosol)
   Genes: NP_763715.1 or NP_763879.1 or NP_764512.1

6. 3-hydroxyacyl-[acyl-carrier-protein] dehydratase (n-C12:0), EC 2.3.1.-, 2.3.1.85, 2.3.1.86, 4.2.1.58, 4.2.1.59, 4.2.1.60, 4.2.1.61
   (R)-3-Hydroxydodecanoyl-[acyl-carrier protein] + H+ → H2O + Trans-Dodec-2-enoyl-[acyl-carrier protein]  (cytosol)
   Genes: NP_765252.1

7. 3-oxoacyl-[acyl-carrier-protein] reductase (n-C16:1), EC 1.1.1.100
   3-oxo-cis-palm-9-eoyl-[acyl-carrier protein] + H+ + Nicotinamide adenine dinucleotide phosphate - reduced → (R)-3-hydroxy-cis-palm-9-eoyl-[acyl-carrier protein] + Nicotinamide adenine dinucleotide phosphate  (cytosol)
   Genes: NP_763715.1 or NP_763879.1 or NP_764512.1

8. 3-hydroxyacyl-[acyl-carrier-protein] dehydratase (n-C16:1), EC 4.2.1.61
   (R)-3-hydroxy-cis-palm-9-eoyl-[acyl-carrier protein] → H2O + Trans-3-cis-9-palmitoleoyl-[acyl-carrier protein]  (cytosol)
   Genes: NP_765252.1

9. 3-oxoacyl-[acyl-carrier-protein] reductase (n-C18:1), EC 1.1.1.100
   3-oxo-cis-vacc-11-enoyl-[acyl-carrier protein] + H+ + Nicotinamide adenine dinucleotide phosphate - reduced → (R)-3-hydroxy-cis-vacc-11-enoyl-[acyl-carrier protein] + Nicotinamide adenine dinucleotide phosphate  (cytosol)
   Genes: NP_763715.1 or NP_763879.1 or NP_764512.1

10. 3-hydroxyacyl-[acyl-carrier-protein] dehydratase (n-C18:1), EC 4.2.1.61
   (R)-3-hydroxy-cis-vacc-11-enoyl-[acyl-carrier protein] → H2O + Trans-3-cis-11-vacceoyl-[acyl-carrier protein]  (cytosol)
   Genes: NP_765252.1

11. 3-oxoacyl-[acyl-carrier-protein] reductase (n-C6:0), EC 1.1.1.100, 2.3.1.-, 2.3.1.85, 2.3.1.86
   3-Oxohexanoyl-[acyl-carrier protein] + 582 H+ + Nicotinamide adenine dinucleotide phosphate - reduced ⇌ (R)-3-Hydroxyhexanoyl-[acyl-carrier protein] + Nicotinamide adenine dinucleotide phosphate  (cytosol)
   Genes: NP_763715.1 or NP_763879.1 or NP_764512.1

12. 3-hydroxyacyl-[acyl-carrier-protein] dehydratase (n-C6:0), EC 2.3.1.-, 2.3.1.85, 2.3.1.86, 4.2.1.58, 4.2.1.59
   (R)-3-Hydroxyhexanoyl-[acyl-carrier protein] → H2O + Trans-Hex-2-enoyl-[acyl-carrier protein] + 582 H+  (cytosol)
   Genes: NP_765252.1

13. 3-oxoacyl-[acyl-carrier-protein] reductase (n-C8:0), EC 1.1.1.100, 2.3.1.-, 2.3.1.85, 2.3.1.86
   3-Oxooctanoyl-[acyl-carrier protein] + H+ + Nicotinamide adenine dinucleotide phosphate - reduced ⇌ (R)-3-Hydroxyoctanoyl-[acyl-carrier protein] + Nicotinamide adenine dinucleotide phosphate  (cytosol)
   Genes: NP_763715.1 or NP_763879.1 or NP_764512.1

14. 3-hydroxyacyl-[acyl-carrier-protein] dehydratase (n-C8:0), EC 2.3.1.-, 2.3.1.85, 2.3.1.86, 4.2.1.58, 4.2.1.59, 4.2.1.61
   (R)-3-Hydroxyoctanoyl-[acyl-carrier protein] → H2O + Trans-Oct-2-enoyl-[acyl-carrier protein]  (cytosol)
   Genes: NP_765252.1

15. Acetyl-CoA carboxylase, EC 6.4.1.2
   Acetyl-CoA + ATP + Bicarbonate → ADP + H+ + Malonyl-CoA + Phosphate  (cytosol)
   Genes: (NP_764762.1 and NP_764763.1 and NP_764930.1 and NP_764931.1) or (NP_764762.1 and NP_764844.1 and NP_764930.1 and NP_764931.1) or (NP_764763.1 and NP_764843.1 and NP_764930.1 and NP_764931.1) or (NP_764843.1 and NP_764844.1 and NP_764930.1 and NP_764931.1)

16. B-ketoacyl synthetase (octadecanoate), EC 2.3.1.41
   Acetyl-CoA + 23 H+ + 8 Malonyl-CoA + 16 Nicotinamide adenine dinucleotide phosphate - reduced → 8 CO2 + 9 Coenzyme A + 7 H2O + 16 Nicotinamide adenine dinucleotide phosphate + Octadecanoate (n-C18:0)  (cytosol)
   Genes: (NP_763879.1 and NP_764267.1) or (NP_764232.1 and NP_764233.1) or (NP_763879.1 and NP_765252.1 and NP_863215.1)

17. B-ketoacyl synthetase (n-C18:1)
   Acetyl-CoA + 22 H+ + 8 Malonyl-CoA + 15 Nicotinamide adenine dinucleotide phosphate - reduced → 8 CO2 + 9 Coenzyme A + 7 H2O + 15 Nicotinamide adenine dinucleotide phosphate + Octadecenoate (n-C18:1)  (cytosol)
   Genes: (NP_763879.1 and NP_764267.1) or (NP_764232.1 and NP_764233.1) or (NP_763879.1 and NP_765252.1 and NP_863215.1)

18. B-ketoacyl synthetase (n-C14:0), EC 2.3.1.41
   Acetyl-CoA + 17 H+ + 6 Malonyl-CoA + 12 Nicotinamide adenine dinucleotide phosphate - reduced → 6 CO2 + 7 Coenzyme A + 5 H2O + 12 Nicotinamide adenine dinucleotide phosphate + Tetradecanoate (n-C14:0)  (cytosol)
   Genes: (NP_763879.1 and NP_764267.1) or (NP_764232.1 and NP_764233.1) or (NP_763879.1 and NP_765252.1 and NP_863215.1)

19. B-ketoacyl synthetase (n-C16:1)
   Acetyl-CoA + 19 H+ + 7 Malonyl-CoA + 13 Nicotinamide adenine dinucleotide phosphate - reduced → 7 CO2 + 8 Coenzyme A + 6 H2O + Hexadecenoate (n-C16:1) + 13 Nicotinamide adenine dinucleotide phosphate  (cytosol)
   Genes: (NP_763879.1 and NP_764267.1) or (NP_764232.1 and NP_764233.1) or (NP_763879.1 and NP_765252.1 and NP_863215.1)

20. B-ketoacyl synthetase (palmitate, n-C16:0), EC 2.3.1.41, 2.3.1.85
   Acetyl-CoA + 20 H+ + 7 Malonyl-CoA + 14 Nicotinamide adenine dinucleotide phosphate - reduced → 7 CO2 + 8 Coenzyme A + 6 H2O + Hexadecanoate (n-C16:0) + 14 Nicotinamide adenine dinucleotide phosphate  (cytosol)
   Genes: (NP_763879.1 and NP_764267.1) or (NP_764232.1 and NP_764233.1) or (NP_763879.1 and NP_765252.1 and NP_863215.1)

21. Malonyl-CoA-ACP transacylase, EC 2.3.1.-, 2.3.1.0, 2.3.1.39, 2.3.1.85, 2.3.1.86
   Acyl carrier protein + Malonyl-CoA + H+ ⇌ Coenzyme A + Malonyl-[acyl-carrier protein]  (cytosol)
   Genes: NP_764460.1 or NP_764462.1

22. Beta-ketoacyl-ACP synthase, EC 2.3.1.-, 2.3.1.179, 2.3.1.180, 2.3.1.41, 2.3.1.85, 2.3.1.86
   Acetyl-ACP + 2 H+ + Malonyl-[acyl-carrier protein] → Acyl carrier protein + Acetoacetyl-ACP + CO2  (cytosol)
   Genes: NP_764232.1 and NP_764233.1

23. Acetyl-CoA ACP transacylase, EC 2.3.1.-, 2.3.1.179, 2.3.1.180, 2.3.1.38, 2.3.1.41, 2.3.1.85, 2.3.1.86
   Acyl carrier protein + Acetyl-CoA ⇌ Acetyl-ACP + Coenzyme A  (cytosol)
   Genes: NP_764232.1 or NP_764462.1

24. 3-oxoacyl-[acyl-carrier-protein] reductase (n-C4:0), EC 1.1.1.100
   Acetoacetyl-ACP + 580 H+ + Nicotinamide adenine dinucleotide phosphate - reduced ⇌ (3R)-3-Hydroxyacyl-[acyl-carrier protein] + Nicotinamide adenine dinucleotide phosphate  (cytosol)
   Genes: NP_763715.1 or NP_763879.1 or NP_764512.1

25. 3-hydroxyacyl-[acyl-carrier-protein] dehydratase (n-C4:0), EC 4.2.1.58
   (3R)-3-Hydroxyacyl-[acyl-carrier protein] → But-2-enoyl-[acyl-carrier protein] + H2O  (cytosol)
   Genes: NP_765252.1

26. Beta-ketoacyl-ACP synthase (2), EC 2.3.1.180
   Acetyl-CoA + 2 H+ + Malonyl-[acyl-carrier protein] → Acetoacetyl-ACP + CO2 + Coenzyme A  (cytosol)
   Genes: NP_764232.1 and NP_764233.1

27. 3-hydroxy-myristoyl-ACP synthesis
   Dodecanoyl-ACP (n-C12:0ACP) + Malonyl-[acyl-carrier protein] + Nicotinamide adenine dinucleotide phosphate - reduced → (R)-3-Hydroxytetradecanoyl-[acyl-carrier protein] + Acyl carrier protein + CO2 + Nicotinamide adenine dinucleotide phosphate  (cytosol)
   Genes: (NP_764232.1 and NP_764233.1 and NP_764461.1) or (NP_764232.1 and NP_764233.1 and NP_765587.1) or (NP_764232.1 and NP_764233.1 and NP_765780.1)

28. 3-hydroxyacyl-[acyl-carrier-protein] dehydratase (n-C14:0), EC 2.3.1.-, 2.3.1.85, 2.3.1.86, 4.2.1.59, 4.2.1.61
   (R)-3-Hydroxytetradecanoyl-[acyl-carrier protein] + 582 H+ → H2O + Trans-Tetradec-2-enoyl-[acyl-carrier protein]  (cytosol)
   Genes: NP_765252.1

29. Malonyl-ACP decarboxylase, EC 2.3.1.-, 4.1.1.87
   Malonyl-[acyl-carrier protein] → Acetyl-ACP + CO2  (cytosol)
   Genes: NP_764233.1

30. 3-Oxo-glutaryl-[ACP] methyl ester dehydratase, EC 4.2.1.59
   3-Hydroxyglutaryl-[acyl-carrier protein] methyl ester → Enoylglutaryl-[acyl-carrier protein] methyl ester + H2O  (cytosol)
   Genes: NP_765252.1

Genes: NP_765252.1, NP_763715.1, NP_763879.1, NP_764512.1, NP_764762.1, NP_764763.1, NP_764930.1, NP_764931.1, NP_764844.1, NP_764843.1, NP_764232.1, NP_764462.1, NP_764267.1, NP_764233.1, NP_863215.1, NP_764461.1, NP_765587.1, NP_765780.1, NP_764460.1